# Prss3l
Organism: Mus musculus

Receptors in cell-cell communication lists:
F2r (Proteinase-activated receptor 1): listed by CellChatDB v2; PARs signalling; secreted signaling; KEGG: mmu04080
F2rl1 (Proteinase-activated receptor 2): listed by CellChatDB v2; PARs signalling; secreted signaling; KEGG: mmu04080
F2rl2 (Proteinase-activated receptor 3): listed by CellChatDB v2; PARs signalling; secreted signaling; KEGG: mmu04080
F2rl3 (Proteinase-activated receptor 4): listed by CellChatDB v2; PARs signalling; secreted signaling; KEGG: mmu04080
Pard3 (Partitioning defective 3 homolog): listed by CellChatDB v2; PARs signalling; secreted signaling; KEGG: mmu04080